aggf1 (ZFIN:ZDB-GENE-060929-836)
GO-CAM causal activity model. Organism: Danio rerio.

Annotated activities:
- aggf1 acts causally upstream of or within hemangioblast cell differentiation [mutant phenotype: PMID 24277077]
- aggf1 acts causally upstream of or within venous blood vessel development [mutant phenotype: PMID 23197652]
- aggf1 acts causally upstream of or within positive regulation of phosphatidylinositol 3-kinase/protein kinase B signal transduction [mutant phenotype: PMID 23197652]
- aggf1 acts causally upstream of or within angiogenesis [mutant phenotype: PMID 23197652]
- aggf1 acts causally upstream of or within vasculogenesis [mutant phenotype: PMID 23197652]